PIK3IP1
Organism: Homo sapiens
Identifier: Q96FE7
Protein name: Phosphoinositide-3-kinase-interacting protein 1

Regulation collected from pathway and interaction resources:
Signalling regulators without a cited paper, each inhibits PIK3IP1: PIK3CG [Wang]
CUX1 (Homeobox protein cut-like 1) represses transcription of PIK3IP1 [ExTRI, NTNU.Curated, SIGNOR; PMID 24316979]
CUX1 (Protein CASP) represses transcription of PIK3IP1 [ExTRI, NTNU.Curated, SIGNOR; PMID 24316979]
FOXO3 (Forkhead box protein O3) induces transcription of PIK3IP1 [ExTRI, NTNU.Curated; PMID 22935140]

Intercellular roles and location: cell surface, ecm, intracellular, ligand, plasma membrane, plasma membrane transmembrane, secreted, transmembrane, transmembrane predicted
SIGNOR pathways: Acute Myeloid Leukemia